Automatic matches of the figure's words to Mus musculus gene names (unchecked): ac, Trpm5, Trpm4

Caption: A new concept for intracellular signaling pathway of glucagon‐like peptide‐1 (GLP‐1)‐stimulated insulin secretion. A common pathway of GLP‐1 in any concentration is drawn in black and a unique pathway of GLP‐1 at physiologically low levels (pmol/L) is in red. AC, adenyl cyclase; DAG, diacylglycerol; IP3, inositol triphosphate; PKA, protein kinase A; PKC, protein kinase C; PLC, phospholipase C; TRPM, transient receptor potential cation channel subfamily M member.
Paper: New concept of the glucagon‐like peptide‐1 signaling pathway on pancreatic insulin secretion. Kohei Kaku. J Diabetes Investig. 2020 Mar;11(2):265-267. PMC7078078, F1
Pathway figure: New concept for intracellular signaling pathway of glucagon‐like peptide‐1 (GLP‐1)‐stimulated insulin secretion
